Pathway: AMP biosynthesis via de novo pathway
Organism: Escherichia coli (strain SMS-3-5 / SECEC)

Class: Purine metabolism

Sub-pathway: AMP from IMP
Step 1 of 2: Adenylosuccinate synthetase, gene purA (EcSMS35_4648), UniProt B1LQJ7, EC 6.3.4.4
  IMP + L-aspartate + GTP = N(6)-(1,2-dicarboxyethyl)-AMP + GDP + phosphate + 2 H(+) [RHEA:15753]
  Cofactors: Mg(2+)
  Location: Cytoplasm
  Function: Plays an important role in the de novo pathway of purine nucleotide biosynthesis. Catalyzes the first committed step in the biosynthesis of AMP from IMP.
  Evidence for the pathway: by sequence model
